One subsystem of ic_1306, a genome-scale metabolic model of Escherichia coli CFT073: 2 reactions and 6 genes.

1. Phosphoethanolamine lipid IVa transport via vector periplasm to extracellular
   Periplasmic lipid A binding protein + 1' Phosphoethanolamin lipidIVa => 1' Phosphoethanolamin lipidIVa  (periplasm)
   Genes: (C_RS18780 and C_RS25310 and C_RS25315) or (C_RS18780 and C_RS25310 and C_RS25315 and C_RS18770)

2. Phosphoethanolamine lipid IVa transport via vector periplasm to extracellular
   1' Phosphoethanolamin lipidIVa [periplasm] => Periplasmic lipid A binding protein [periplasm] + 1' Phosphoethanolamin lipidIVa [extracellular space]
   Genes: C_RS00310 and C_RS03405

Subsystem: Lipopolysaccharide Biosynthesis Recycling